Different response of the oxygen pathway in patients with chronic thromboembolic pulmonary hypertension treated with pulmonary endarterectomy versus balloon pulmonary angioplasty
Different response of the oxygen pathway in patients with chronic thromboembolic pulmonary hypertension treated with pulmonary endarterectomy versus balloon pulmonary angioplasty. Zhihui Fu, et al. Front Cardiovasc Med. 2022;9:990207. PMC9551285, F4

Summary of the effects of PEA versus BPA on the oxygen pathway of patients with CTEPH. Impairments exit in both lung ventilation, lung gas exchange, oxygen delivery, and oxygen extraction. BPA could improve lung ventilation, while PEA causes damage to it. VA/CO gets more improvement in patients receiving PEA than those receiving BPA. PEA impairs lung diffusion capacity, while BPA does not affect it. The cardiac output of patients receiving PEA gets more improvement than those receiving BPA, and PEA could reduce the oxygen content. There is no significant change in oxygen extraction after PEA or BPA. VA/CO, alveolar ventilation-to-cardiac output ratio.
